Possible Homo sapiens genes, matched automatically to the figure's text: CHAT, ACHE, KCNN2

Caption: Sensory processing is associated with autism functionally, in the context of ion transport and cholinergic signaling. Acetylcholine regulates both the ion transport and the GABA signaling. A deficiency in its precursor, dietary choline, may impact ion transport, GABA⇒GABBR1 signaling, and KCNN2/SK2 channel function, either or all of which may result in altered sensory processing function.
Paper: In silico Gene Set and Pathway Enrichment Analyses Highlight Involvement of Ion Transport in Cholinergic Pathways in Autism: Rationale for Nutritional Intervention. Audrey Olson, et al. Front Neurosci. 2021;15:648410. PMC8093449, F2
Pathway figure: In silico Gene Set and Pathway Enrichment Analyses Highlight Involvement of Ion Transport in Cholinergic Pathways in Autism: Rationale for Nutritional Intervention
